MAP3K14 (mitogen-activated protein kinase kinase kinase 14)
Signalling relations curated in SPIKE. Organism: Homo sapiens.

Upstream: MAP3K8 activates (+) MAP3K14 by phosphorylation [Lin 1999, PMID 10072079]
Upstream: NOD2 activates (+) MAP3K14 by physical interaction [Pan 2006, PMID 16552041]
Upstream: TNFSF13B activates (+) MAP3K14 by physical interaction [Perkins 2007, PMID 17183360]
Upstream: LTBR activates (+) MAP3K14 [Dejardin 2002, PMID 12387745]
Upstream: MAP3K8 activates (+) the regulation of RELA by MAP3K14 by physical interaction, acting on MAP3K14 [Wittwer 2008, PMID 18439422]
Upstream: CASP8 inhibits (-) MAP3K14 by proteolytic processing [Hu 2000, PMID 10753878]
Upstream: BIRC2 inhibits (-) MAP3K14 by ubiquitination [Flygare 2009, PMID 19284370]
Upstream: BIRC3 inhibits (-) MAP3K14 by ubiquitination [Flygare 2009, PMID 19284370]
Upstream: MAP3K7 activates (+) MAP3K14 by phosphorylation [Ninomiya-Tsuji 1999, PMID 10094049]
Upstream: TNF-alpha induced complex I activates (+) MAP3K14 by physical interaction [Malhi 2008, PMID 18471544]
Upstream: TRAF3 inhibits (-) MAP3K14 by physical interaction [Liao 2004, PMID 15084608]
Downstream: MAP3K14 activates (+) IKK by phosphorylation, acting on IKBKB [Lin 1999, PMID 10072079]
Downstream: MAP3K14 activates (+) TRAF2 by physical interaction [Song 1997, PMID 9275204]
Downstream: MAP3K14 activates (+) RCAN1 by phosphorylation [Lee 2008, PMID 18056702]
Downstream: MAP3K14 activates (+) RELA by phosphorylation [Wittwer 2008, PMID 18439422]
Downstream: MAP3K14 activates (+) STAT3 by phosphorylation [Nadiminty 2007, PMID 17543278]
Downstream: MAP3K14 activates (+) CHUK by phosphorylation [Ling 1998, PMID 9520446]
Interacts with: DDX21 (Y2H) [PMID 14743216, 17145710]; TIMM50 (IP) [PMID 14743216]; PELI3 (Y2H) [PMID 17145710]; TUBB (IP) [PMID 14743216]; RUVBL1 (Y2H) [PMID 14743216, 17145710]; TUBB2B (Y2H) [PMID 14743216, 17145710]; TUBB4A (IP) [PMID 14743216]; HSP90AA1 (Y2H) [PMID 14743216, 17145710]; IKBKB (Y2H) [PMID 14743216, 17145710]; QARS1 (Y2H) [PMID 14743216, 17145710]; EGFR [PMID 11116146]; RUVBL2 (Y2H) [PMID 14743216, 17145710]; EDAR (Y2H) [PMID 17145710]; DNAJA1 (Y2H) [PMID 14743216, 17145710]; RPL10L (Y2H) [PMID 14743216, 17145710]; RPL35 (Y2H) [PMID 14743216, 17145710]; HSPA6 (Y2H) [PMID 14743216, 17145710]; ILF2 (Y2H) [PMID 14743216, 17145710]; MYBBP1A (IP) [PMID 14743216]; GRB10 (IP) [PMID 12853971]; NUCLEOLIN (Y2H) [PMID 14743216, 17145710]; HNRNPM (IP) [PMID 14743216]; YBX1 (Y2H) [PMID 14743216, 17145710]; NPM1 (IP) [PMID 14743216]; EXOSC10 (Y2H) [PMID 14743216, 17145710]
Interacts with: NFKB2 (Y2H) [PMID 14743216, 17145710]; RPL10A (IP) [PMID 14743216]; CALM3 (IP) [PMID 14743216]; BYSL (Y2H) [PMID 14743216, 17145710]; CHUK (Y2H) [PMID 9244310, 14743216, 17145710]; TUBA3C (Y2H) [PMID 14743216, 17145710]; DDX3X (Y2H) [PMID 14743216, 17145710]; CAD (Y2H) [PMID 14743216, 17145710]; HSPA1L (Y2H) [PMID 14743216, 17145710]; PABPC1 (Y2H) [PMID 14743216, 17145710]; YBX3 (Y2H) [PMID 14743216, 17145710]; EPRS1 (Y2H) [PMID 14743216, 17145710]; STUB1 (IP) [PMID 14743216]; IKBKG (IP) [PMID 14743216, 16189514]; FAU (Y2H) [PMID 14743216, 17145710]; HSPA8 (Y2H) [PMID 14743216, 17145710]; CDC37 (Y2H) [PMID 14743216, 17145710]; FBL (Y2H) [PMID 14743216, 17145710]; BAG2 (Y2H) [PMID 14743216, 17145710]; GRB7 (IP) [PMID 12853971]; RRP12 (IP) [PMID 14743216]; RPL14 (Y2H) [PMID 14743216, 17145710]; GRB14 (IP) [PMID 12853971]; ATP5F1A (Y2H) [PMID 14743216, 17145710]; GLUD1 (Y2H) [PMID 14743216, 17145710]
Interacts with: TRAF6 (IP) [PMID 16189514]; TRAF3 (Y2H) [PMID 14743216, 15084608, 17145710]; TRAF2 (IP) [PMID 10755617, 16713569]; TRAF1 (IP) [PMID 16713569]; MAP3K7 (Y2H) [PMID 10094049, 17145710]; TSR1 (Y2H) [PMID 14743216, 17145710]; STAU1 (Y2H) [PMID 14743216, 17145710]; SSB (Y2H) [PMID 14743216, 17145710]; SFPQ (Y2H) [PMID 14743216, 17145710]; ACTB (Y2H) [PMID 17145710]; RPL23 (Y2H) [PMID 14743216, 17145710]; ACTG1 (IP) [PMID 14743216]; HNRNPU (IP) [PMID 14743216]; DDX5 (Y2H) [PMID 14743216, 17145710]; HNRNPA1 (Y2H) [PMID 14743216, 17145710]; RPS20 (Y2H) [PMID 14743216, 17145710]; RPS18 (Y2H) [PMID 14743216, 17145710]; RPS23 (Y2H) [PMID 14743216, 17145710]; IL1R1 (Y2H) [PMID 17145710]; RPS24 (Y2H) [PMID 14743216, 17145710]; RPS12 (Y2H) [PMID 14743216, 17145710]; RPS13 (Y2H) [PMID 14743216, 17145710]; RPS10 (Y2H) [PMID 14743216, 17145710]; RPS11 (Y2H) [PMID 14743216, 17145710]; RPS8 (Y2H) [PMID 14743216, 17145710]
Interacts with: RPS9 (Y2H) [PMID 14743216, 17145710]; RPS16 (Y2H) [PMID 14743216, 17145710]; RPS17 (Y2H) [PMID 14743216, 17145710]; RPS15A (Y2H) [PMID 14743216, 17145710]; HSPA5 (Y2H) [PMID 14743216, 17145710]; HSPA1A (Y2H) [PMID 14743216, 17145710]; GRWD1 (Y2H) [PMID 14743216, 17145710]; RPL5 (Y2H) [PMID 14743216, 17145710]; RPL4 (Y2H) [PMID 14743216, 17145710]; RPL3 (Y2H) [PMID 14743216, 17145710]; RPL13 (Y2H) [PMID 14743216, 17145710]; RPL10 (Y2H) [PMID 14743216, 17145710]; RPL9 (Y2H) [PMID 17145710]; RPL11 (IP) [PMID 14743216]; RPL7A (Y2H) [PMID 14743216, 17145710]; RPL7 (Y2H) [PMID 14743216, 17145710]; RPL8 [PMID 14743216]; RPL6 (Y2H) [PMID 14743216, 17145710]; RPL22 (Y2H) [PMID 14743216, 17145710]; RPL15 (Y2H) [PMID 17145710]; RPL18 (Y2H) [PMID 14743216, 17145710]; RPL30 [PMID 14743216]; RPL27 (Y2H) [PMID 14743216, 17145710]; RPL27A (Y2H) [PMID 14743216, 17145710]; RPL24 (Y2H) [PMID 14743216, 17145710]
Interacts with: RPL32 (IP) [PMID 14743216]; DHX9 (Y2H) [PMID 14743216, 17145710]; RPS3 (Y2H) [PMID 14743216, 17145710]; RPS6 (Y2H) [PMID 14743216, 17145710]; RPS5 (Y2H) [PMID 14743216, 17145710]; RPS4X (Y2H) [PMID 14743216, 17145710]; RPS3A (Y2H) [PMID 14743216, 17145710]; RPLP2 (Y2H) [PMID 14743216, 17145710]; RAP1B (Y2H) [PMID 14743216, 17145710]; RARS1 (Y2H) [PMID 14743216, 17145710]; GAPDH (Y2H) [PMID 14743216, 17145710]; HSPA9 (Y2H) [PMID 14743216, 17145710]; RSL1D1 (Y2H) [PMID 14743216, 17145710]; HSP90AB1 (Y2H) [PMID 14743216, 17145710]; H1-4 (Y2H) [PMID 14743216, 17145710]; IARS1 (Y2H) [PMID 14743216, 17145710]; C1QBP (Y2H) [PMID 14743216, 17145710]; ALK (Y2H) [PMID 17145710]